Caption: Glycerophospholipid metabolism pathway analysis. The red and blue colors depict compounds showing a significant increase and decrease, respectively, in the PN group.
Paper: Differential Metabolomic Analysis of Liver Tissues from Rat Models of Parenteral Nutrition-Associated Liver Disease. Songlin Wan, et al. Biomed Res Int. 2020;2020:9156359. PMC7115143, F6
Pathway figure: Glycerophospholipid metabolism pathway analysis
